Thiamine diphosphate biosynthesis in Methanococcoides burtonii (strain DSM 6242 / NBRC 107633 / OCM 468 / ACE-M)

Class: Cofactor biosynthesis

Member: Thiamine thiazole synthase, gene thi4 (Mbur_2109), UniProt Q12U93, EC 2.4.2.59
  hydrogen sulfide + glycine + NAD(+) = ADP-5-ethyl-4-methylthiazole-2-carboxylate + nicotinamide + 3 H2O + H(+) [RHEA:55704]
  Cofactors: Fe(2+)
  Evidence for the pathway: by sequence model
